CC2D2A (Homo sapiens): relations recorded in Comparative Toxicogenomics Database

CC2D2A is affected by (-)-demecolcine [PMID 23649840]; (-)-epigallocatechin 3-gallate [PMID 22079256]; Arsenic [PMID 25304211]; Lactic Acid [PMID 30851411]; acrolein [PMID 32699268]; aflatoxin B1 [PMID 30157460]; all-trans-retinoic acid [PMID 23724009]; alpha-pinene [PMID 32699268]; aristolochic acid A [PMID 33212167]; benzo[a]pyrene [PMID 27901495]; bisphenol A [PMID 29275510]; butanal [PMID 26079696]; butane-2,3-dione [PMID 30710127]; chromium(6+) [PMID 30690063]; decabromodiphenyl ether [PMID 24834073]; ethyl methanesulfonate [PMID 23649840]; formaldehyde [PMID 23649840, 27905399]; melphalan [PMID 22363485]; methyl methanesulfonate [PMID 23649840]; methylmercury chloride [PMID 28001369]; nickel atom [PMID 24768652, 25583101]; ozone [PMID 32699268]; panobinostat [PMID 26733615]; pentane-2,3-dione [PMID 30710127]; potassium chromate [PMID 22079256, 22714537].
CC2D2A is affected by sodium arsenite [PMID 29301061, 32844245]; sunitinib [PMID 31533062]; temozolomide [PMID 31758290]; urethane [PMID 28818685]; valproic acid [PMID 23179753, 24935251, 25979313, 27188386, 28001369]; volatile organic compound [PMID 32699268]; vorinostat [PMID 27188386]; zoledronic acid [PMID 24714768].